Ortholog: cat eye syndrome critical region protein 2
KEGG ortholog K25830
Symbol: CECR2

## Pathways
* ATP-dependent chromatin remodeling (map03082)

## Functional classification
* KEGG Orthology (KO) > Brite Hierarchies > Protein families: genetic information processing > Chromosome and associated proteins
* Chromosome and associated proteins > Eukaryotic type > Chromatin remodeling factors > CERF complex

## Genes in model organisms
* Homo sapiens (human): CECR2
* Mus musculus (house mouse): Cecr2
* Rattus norvegicus (rat): Cecr2
* Danio rerio (zebrafish): cecr2

## References
* Footz TK et al. Analysis of the cat eye syndrome critical region in humans and the region of conserved synteny in mice: a search for candidate genes at or near the human chromosome 22 pericentromere. Genome Res 11:1053-70 (2001) doi:10.1101/gr.154901
